# Nufenoxole (USAN/INN)
KEGG drug D05211

[Properties]
- Formula: C25H29N3O
- Exact mass: 387.2311
- Mol weight: 387.52

[Efficacy]
- Antiperistaltic

[Cross-references]
- CAS: 57726-65-5
- PubChem: 47206930
- LigandBox: D05211
- NIKKAJI: J12.620I
